FGD6 (Homo sapiens): relations recorded in Comparative Toxicogenomics Database
Gene-to-gene relations here were derived automatically, often by joining two papers through a shared chemical. They need not mean that one gene acts on the other.

FGD6 has its expression controlled by ESR2 [PMID 19059307]; NOG [PMID 27188386].
FGD6 is affected by (-)-epigallocatechin 3-gallate [PMID 22079256]; 17beta-estradiol [PMID 20404318]; 2,3,7,8-tetrachlorodibenzodioxine [PMID 20106945, 21632981]; 2-palmitoylglycerol [PMID 37199045]; FR900359 [PMID 37730182]; Lactic Acid [PMID 30851411]; aflatoxin B1 [PMID 19770486, 22100608, 27153756, 30157460]; all-trans-retinoic acid [PMID 23724009, 23830798]; avobenzone [PMID 31016361]; benzo[a]pyrene [PMID 20064835, 21632981, 27901495]; caffeine [PMID 35688186]; chromium(6+) [PMID 30690063]; copper(II) sulfate [PMID 19549813]; daidzein [PMID 27424125]; daidzein 7-O-beta-D-glucoside [PMID 27424125]; dimethylarsinous acid [PMID 23487506]; dorsomorphin [PMID 27188386]; doxorubicin [PMID 29803840]; genistein [PMID 27424125]; genistein 7-O-beta-D-glucoside [PMID 27424125]; glycitein [PMID 27424125]; glycitin [PMID 27424125]; lead(0) [PMID 28903495]; melphalan [PMID 22363485]; paracetamol [PMID 26690555].
FGD6 is affected by phenylmercury acetate [PMID 26272509, 27188386]; potassium chromate [PMID 22079256, 22714537]; quercetin [PMID 21632981]; raloxifene hydrochloride [PMID 19059307]; silicon dioxide [PMID 25351596]; sunitinib [PMID 31533062]; tamoxifen [PMID 19059307]; thimerosal [PMID 27188386]; trichostatin A [PMID 28542535]; urethane [PMID 28818685]; vanadyl sulfate [PMID 16330358].